Pathway: S-adenosyl-L-methionine biosynthesis
Organism: Xenopus tropicalis (Western clawed frog) (Silurana tropicalis)

Class: Amino-acid biosynthesis

Sub-pathway: S-adenosyl-L-methionine from L-methionine
Step 1 of 1: Methionine adenosyltransferase 2 subunit beta, gene mat2b, UniProt Q566L8
  Function: Regulatory subunit of S-adenosylmethionine synthetase 2, an enzyme that catalyzes the formation of S-adenosylmethionine from methionine and ATP. Regulates MAT2A catalytic activity by changing its kinetic properties, increasing its affinity for L-methionine. Can bind NADP (in vitro).
  Evidence for the pathway: by similarity
